# Nitrite
KEGG compound C00088

## Properties
Formula: HNO2
Exact mass: 47.0007
Mol weight: 47.01

## Reactions
Ethylnitronate + Oxygen + Reduced FMN <=> Acetaldehyde + Nitrite + FMN + H2O (R00025, EC 1.13.12.16)
Acceptor + 2 Nitric oxide + 2 H2O <=> Reduced acceptor + 2 Nitrite (R00280, EC 1.7.2.1)
Nitric oxide + H2O + Ferricytochrome c <=> Nitrite + Ferrocytochrome c + H+ (R00783, EC 1.7.2.1)
Nitric oxide + H2O + Ferricytochrome c2 <=> Nitrite + Ferrocytochrome c2 + H+ (R00784, EC 1.7.2.1)
Nitric oxide + H2O + Oxidized azurin <=> Nitrite + Reduced azurin + H+ (R00785, EC 1.7.2.1)
Ammonia + 3 NAD+ + 2 H2O <=> Nitrite + 3 NADH + 3 H+ (R00787, EC 1.7.1.15, 1.7.1.4)
Ammonia + 3 NADP+ + 2 H2O <=> Nitrite + 3 NADPH + 3 H+ (R00789, EC 1.7.1.4)
Ammonia + 2 H2O + 6 Oxidized ferredoxin <=> Nitrite + 6 Reduced ferredoxin + 6 H+ (R00790, EC 1.7.7.1)
Nitrite + H2O + 2 Oxidized ferredoxin <=> Nitrate + 2 Reduced ferredoxin (R00791, EC 1.7.7.2)
Nitrate + 2 Ferrocytochrome b <=> Nitrite + H2O + 2 Ferricytochrome b (R00792, EC 1.9.6.1)
Nitrite + H2O <=> Hydroxylamine + Oxygen (R00793)
Nitrite + NAD+ + H2O <=> Nitrate + NADH + H+ (R00794, EC 1.7.1.1, 1.7.1.2)
Nitrite + NADP+ + H2O <=> Nitrate + NADPH + H+ (R00796, EC 1.7.1.2, 1.7.1.3)
Nitrite + Acceptor + H2O <=> Nitrate + Reduced acceptor (R00798, EC 1.7.99.-)
Nitrite + Acetaldehyde + Hydrogen peroxide <=> Nitroethane + Oxygen + H2O (R00799, EC 1.7.3.1)
2 Nitrite + Oxygen <=> 2 Nitrate (R00800)
2-Nitrophenol + Oxygen + 2 NADPH + 2 H+ <=> Catechol + Nitrite + 2 NADP+ + H2O (R00828, EC 1.14.13.31)
2 Ferricytochrome c + Nitrite + H2O <=> Nitrate + 2 Ferrocytochrome c + 2 H+ (R01106, EC 1.7.99.-)
3-Oxopropanoate + Nitrite + Hydrogen peroxide <=> 3-aci-Nitropropanoate + Oxygen + H2O (R01609, EC 1.7.3.5)
Ubiquinol + Nitrate <=> Ubiquinone + Nitrite + H2O (R02165, EC 1.7.99.-)
2 Ferrocytochrome + Nitrate <=> 2 Ferricytochrome + Nitrite + H2O (R03071, EC 1.9.6.1)
p-Benzoquinone + Nitrite + NADP+ + H2O <=> 4-Nitrophenol + Oxygen + NADPH + H+ (R05258, EC 1.14.13.167)
4-Nitrocatechol + Oxygen + 3 H+ <=> Benzene-1,2,4-triol + Nitrite + H2O (R05265, EC 1.14.-.-)
Hydroquinone + Nitrite + 7 H+ + 6 e- <=> 4-Hydroxyaniline + 3 H2O (R05482)
Ammonia + 2 H2O + 6 Ferricytochrome c <=> Nitrite + 6 Ferrocytochrome c + 6 H+ (R05712, EC 1.7.2.2)
Nitrobenzene + Oxygen + NADH + H+ <=> Catechol + Nitrite + NAD+ (R07706, EC 1.14.12.23)
Hydroxylamine + 2 Ubiquinone + H2O <=> Nitrite + 2 Ubiquinol (R08757)
2,4-Dinitrotoluene + NADH + Oxygen + H+ <=> 4-Methyl-5-nitrocatechol + NAD+ + Nitrite (R09233, EC 1.14.12.24)
4-Methyl-5-nitrocatechol + NADPH + Oxygen + H+ <=> 2-Hydroxy-5-methylquinone + NADP+ + Nitrite + H2O (R09234, EC 1.14.13.210)
Nitrate + Hydroquinone <=> Nitrite + Quinone + H2O (R09497, EC 1.7.5.1)
3 Nitrite <=> 2 Nitric oxide + Nitrate + H2O (R09751, EC 1.7.6.1)
5-Nitrosalicylate + Oxygen <=> 2-Oxo-3-(5-oxofuran-2-ylidene)propanoate + Nitrite (R10109, EC 1.13.11.64)
4-Nitro-6-oxohepta-2,4-dienedioate <=> 2-Oxo-3-(5-oxofuran-2-ylidene)propanoate + Nitrite (R10111, EC 1.13.11.64)
Azomycin + H2O <=> Imidazol-2-one + Nitrite (R10133, EC 3.5.99.9)
Hydroxylamine + H2O + 4 Ferricytochrome c <=> Nitrite + 4 Ferrocytochrome c + 5 H+ (R10164, EC 1.7.2.6)
Hydroxylamine + Oxygen <=> Nitrite + H2O + H+ (R10230, EC 1.7.3.6)
Nitroalkane + H2O + Oxygen <=> Aldehyde + Nitrite + Hydrogen peroxide (R10388, EC 1.7.3.1)
Nitroalkane + H2O + Oxygen <=> Ketone + Nitrite + Hydrogen peroxide (R10389, EC 1.7.3.1)
Nitroxyl + 2 Ferrocytochrome c + Oxygen + H+ <=> Nitrite + 2 Ferricytochrome c + H2O (R10914, EC 1.7.3.6)
4-Methyl-5-nitrocatechol + NADH + Oxygen + H+ <=> 2-Hydroxy-5-methylquinone + NAD+ + Nitrite + H2O (R11150, EC 1.14.13.210)
ATP + 3-Amino-2-hydroxy-4-methoxybenzoate + Nitrite <=> AMP + Diphosphate + Cremeomycin + H2O (R12943, EC 6.7.1.1)
(2S)-2-Nitrobutanedioate <=> Fumarate + Nitrite (R12947, EC 4.3.99.5)
ATP + 3-Aminoavenalumate + Nitrite <=> AMP + Diphosphate + 3-Diazoavenalumate + H2O (R13241, EC 6.7.1.2)

## Pathways
Nitrogen metabolism (map00910)
Biosynthesis of various antibiotics (map00998)
Metabolic pathways (map01100)
Biosynthesis of secondary metabolites (map01110)
Microbial metabolism in diverse environments (map01120)
Nitrogen cycle (map01310)
ABC transporters (map02010)
Two-component system (map02020)

## Modules
Nitrification, ammonia => nitrite (M00528)
Denitrification, nitrate => nitrogen (M00529)
Dissimilatory nitrate reduction, nitrate => ammonia (M00530)
Assimilatory nitrate reduction, nitrate => ammonia (M00531)
Complete nitrification, comammox, ammonia => nitrite => nitrate (M00804)
Cremeomycin biosynthesis, aspartate/3,4-AHBA => cremeomycin (M00951)
Anammox, nitrite + ammonia => nitrogen (M00973)

## Cross-references
PubChem: 3388
ChEBI: 16301 25567
PDB-CCD: 2NO[PDBj] NO2[PDBj]
J-GLOBAL: J4.496B
